Pathway figure: Host/pathogen cross-talk mechanism through core pathways at the early stage of C
Paper: Investigation of the Cross-talk Mechanism in Caco-2 Cells during Clostridium difficile Infection through Genetic-and-Epigenetic Interspecies Networks: Big Data Mining and Genome-Wide Identification. Cheng-Wei Li, et al. Front Immunol. 2017;8:901. PMC5539260, F5
Candidate Homo sapiens genes, from OCR of the figure and alias matching: ARRB2, HSP90B1, FN1, SCARA3, PTEN, TSPAN7, COPS5, RHOA, STK11, LRRK2, RAC1, YY1, RPS3, SYK, GRB2, ETS1, PRRX2, MIR7-3HG, MIR155HG, MIR4500HG, PAK1, AR

Caption: The host/pathogen cross-talk mechanism through core pathways at the early stage of C. difficile infection (CDI). (A) The secreted pathogenic factors of Clostridium difficile (C. difficile) and their induced cytopathic effect in Caco-2 cells; (B) the remedial schemes employed by host cells in response to C. difficile toxins; (C) offensive mechanisms via host-secreted reactive oxygen species (ROS), microRNA (miRNAs), and immune response, and thus the defense mechanism of C. difficile at the early stage of CDI. The red arrow lines denote transcriptional regulation; the gray solid lines indicate the protein–protein interaction; the green dot lines signify protein translation; the gray blue dash lines indicate protein secretion; and the purple clump with arrow and dash lines represent the activity of ROS. In (A), C. difficile toxins hijack a RAC1-related pathway to promote ROS production in host cells. The significant change of acetylation level of heat shock proteins (HSP90B1 and HSPA5) and their interactions with toxins impair their chaperone-activity, resulting in the formation of misfolded protein and the induction of autophagy. As the remedial schemes for these injuries, in (B), Caco-2 cells employ the DNA damage response and autophagy to deplete the damage caused by pathogens, and innate immune response to remove the invasive bacterium. The alternative routes of these counter mechanisms and the miRNA silencing used by host cells to interfere with the activities of pathogen are also displayed in (C). Furthermore, the scheme in (C) shows the multiple pathways of C. difficile against the oxidative stress presented by Caco-2 cells.
